Organism: Homo sapiens
Source: CORUM
Cell line: HCT116 cells
Purification: coimmunoprecipitation
Reference: PMID 20530237

Subunits (2):
- GPX1 (glutathione peroxidase 1): Glutathione peroxidase 1
- SELENBP1 (selenium binding protein 1): Methanethiol oxidase

Complex: GPX1-SBP1 complex
Functions: cell redox homeostasis
Disease: The level of SBP1 is reduced in several cancer types. GPX1 is associated with cancer risk and development.
